koraiol biosynthetic gene cluster (FunBGCs FBGC00602)

Organism: Fusarium fujikuroi IMI 58289
Core enzymes: TC (Class1)

Genes, in cluster order
- ffsc4 (CCP20071.1): terpene synthase Ffsc4

References: PMID 23335243, doi:10.1002/cbic.201200695